HPV 16 E5 enhances growth factor signalling pathways
Papillomavirus E5: the smallest oncoprotein with many functions. Aldo Venuti, et al. Mol Cancer. 2011;10:140-140. PMC3248866, Figure 2

HPV 16 E5 enhances growth factor signalling pathways. Activation of EGF-R and the downstream Ras-Raf-MAP kinase pathway or PI3K-Akt pathway leads to altered cell proliferation, angiogenesis, and anti-apoptosis. The last two functions are further enhanced by the E5-induced upregulation of COX-2 expression. COX-2 expression inhibits hydrogen peroxide-induced apoptosis and induces PGE2 secretion that activates EP4 receptor. This, in turn, causes cAMP production, activating PKA; PKA contributes to E5-induced expression of EP4 by enhancing CREB binding to variant CRE of the EP4 promoter. PKA influences also apoptosis through the ubiquitin-proteasome degradation of BAX. Finally, E5 protein enhances cell proliferation through downregulation of tumor suppressor p21/p27 and through up-regulation of G protein-coupled endothelin receptor (ETA)/ET1 autocrine loop. Dotted arrow shafts indicate uncertain pathways. The possible cross-talking between ETAR and EGFR pathway through Src protein is also indicated.

Candidate Homo sapiens genes, from OCR of the figure and alias matching: EGF, EGFR, SRC, BAX
